Possible Homo sapiens genes, matched automatically to the figure's text: RNF8, MDC1, ATM, H2AX, BRCA1

Caption: A proposed model of the DNA-damage response pathway
Paper: New Players in the BRCA1-mediated DNA Damage Responsive Pathway. Hongtae Kim, et al. Mol Cells. ;25(4):457-461. PMC3873642, F1
Pathway figure: A proposed model of the DNA-damage response pathway
